One subsystem of Ankrah2021 - Genome scale metabolic model of Drosophila gut microbe Acetobacter tropicalis (BioModels MODEL2002040004), a genome-scale metabolic model of Acetobacter tropicalis: 3 reactions and 7 genes.

- L-Alanine <-> D-Alanine in the cytoplasm. Alanine racemase (EC 5.1.1.1), encoded by AtDm6_0662 or AtDm6_1852.
- D-Alanine + FAD + H2O -> FADH2 + Ammonium + Pyruvate in the cytoplasm. D-Amino acid dehydrogenase (EC 1.4.99.6), encoded by AtDm6_1851 or AtDm6_0661 or AtDm6_0237 or AtDm6_2586.
- L-Alanine + Glyoxylate -> Glycine + Pyruvate in the cytoplasm. Alanine glyoxylate aminotransferase  irreversible (EC 2.6.1.44), encoded by AtDm6_1581.

Subsystem: Alanine metabolism